Drug: Cinacalcet hydrochloride (JAN/USAN)
KEGG drug D03505
Also called: Sensipar (TN); Mimpara (TN)

Properties:
- Formula: C22H22F3N. HCl
- Exact mass: 393.1471
- Mol weight: 393.87

Efficacy:
- Antihypercalcemia, Antihyperparathyroidism, Calcium sensing receptor allosteric modulator

Diseases:
- Secondary hyperparathyroidism
- Parathyroid carcinoma
- Primary Hyperparathyroidism

Targets:
- CASR

Pathways of the targets:
- NOD-like receptor signaling pathway (hsa04621)
- Parathyroid hormone synthesis, secretion and action (hsa04928)

Networks:
- CaSR-PTH signaling (nt06318)

Metabolism:
- Enzyme: CYP3A4

Interactions:
- CYP inhibition: CYP2D6

Class:
- Metabolizing enzyme substrate
- DG01633  CYP3A/CYP3A4 substrate
- DG02913  CYP3A4 substrate
- Metabolizing enzyme inhibitor
- DG01645  CYP2D6 inhibitor

Classification:
- Anatomical Therapeutic Chemical (ATC) classification > H SYSTEMIC HORMONAL PREPARATIONS, EXCL. SEX HORMONES AND INSULINS > H05 CALCIUM HOMEOSTASIS > H05B ANTI-PARATHYROID AGENTS > H05BX Other anti-parathyroid agents > H05BX01 Cinacalcet
- USP drug classification > Metabolic Bone Disease Agents > Calcium-sensing Receptor Agonist > Cinacalcet
- Therapeutic category of drugs in Japan > 3  Agents affecting metabolism > 39  Other agents affecting metabolism > 399  Miscellaneous > 3999  Others
- Drug groups > Metabolizing enzyme substrate > DG01633  CYP3A/CYP3A4 substrate > DG02913  CYP3A4 substrate > DG00513  Cinacalcet
- Drug groups > Metabolizing enzyme inhibitor > DG01645  CYP2D6 inhibitor > DG00513  Cinacalcet
- Target-based classification of drugs > G Protein-coupled receptors > Metabotropic glutamate receptor family > Calcium-sensing > CASR
- New drug approvals in the USA [br08319.html] > New molecular entities and new therapeutic biological products
- New drug approvals in Europe [br08329.html] > European public assessment reports (EPAR) authorised medicine
- New drug approvals in Japan [br08318.html] > Drugs with new active ingredients
- New drug approvals in the USA, Europe and Japan [br08328.html] > Approval dates by FDA, EMA and PMDA
- Drug metabolizing enzymes and transporters [br08309.html] > Drug metabolizing enzymes

Comment:
- Treatment of hyperparathyroidism and related disorders, such as hypercalcemia (reduction of PTH secretion through modulation of calcium ion receptors on parathyroid cells)
- Therapeutic category: 3999
- ATC code: H05BX01
- Chemical structure group: DG00513
- Product (DG00513): D03505<JP/US>

Cross-references:
- CAS: 364782-34-3
- PubChem: 17397639
- LigandBox: D03505
- NIKKAJI: J2.128.387H
